Relations of Homo sapiens PCCA in Comparative Toxicogenomics Database, through Pathway Commons
This database curates links between chemicals and genes. Its gene-to-gene pairs are inferred by rule, often only because both genes are linked to the same chemical, so the cited papers may not show a direct effect.

PCCA has its expression controlled by FGF2 [PMID 37664457].
PCCA has its state changed by AQP7 [PMID 11972053, 32406909]; AQP9 [PMID 11972053, 19341753, 32406909]; AS3MT [PMID 28537708, 32406909]; CTSL [PMID 23968587, 32406909]; GSTO1 [PMID 16930657, 32406909]; PNP [PMID 12928150, 19248796, 32406909]; SLCO1B1 [PMID 16479312, 32406909].
PCCA is affected by (-)-epigallocatechin 3-gallate [PMID 22079256]; 17alpha-ethynylestradiol [PMID 17942748, 18936297]; 2-methylcholine [PMID 21179406]; Aflatoxin B2 alpha [PMID 30157460]; Arsenic Trioxide [PMID 22521957]; Bisphenol B [PMID 34186270]; Gold [PMID 36057382]; Lactic Acid [PMID 30851411]; O-methyleugenol [PMID 32234424]; Resveratrol [PMID 23557933]; acrolein [PMID 32699268]; aflatoxin B1 [PMID 19770486, 20106945, 22100608, 27153756, 30157460]; all-trans-retinoic acid [PMID 33167477]; alpha-pinene [PMID 32699268]; aristolochic acid A [PMID 33212167]; arsenite(3-) [PMID 32406909]; benzo[a]pyrene [PMID 19770486, 20064835, 20106945, 20713471, 21632981, 21715664 and 3 more]; benzo[a]pyrene diol epoxide I [PMID 26238291]; benzo[e]pyrene [PMID 30157460]; bisphenol A [PMID 31601247, 34186270, 37567409]; bisphenol F [PMID 31601247]; clothianidin [PMID 32201337]; cyclosporin A [PMID 20106945]; dicrotophos [PMID 28302478]; endosulfan [PMID 26722802].
PCCA is affected by fulvestrant [PMID 31601247]; gallic acid [PMID 34408198]; genistein [PMID 26865667]; ivermectin [PMID 32959892]; menadione [PMID 20044591]; methapyrilene [PMID 30157460]; ozone [PMID 32699268]; paclitaxel [PMID 15907983]; paracetamol [PMID 25704631, 29067470]; potassium chromate [PMID 22079256]; progesterone [PMID 21540246, 23018184]; quercetin [PMID 21632981]; silicon dioxide [PMID 25895662]; temozolomide [PMID 31758290]; tunicamycin [PMID 22378314]; valproic acid [PMID 25979313, 29154799]; volatile organic compound [PMID 32699268].
PCCA is in a complex with G3BP1.